Caption: De novo and salvage pathways for PLP biosynthesis in E. coli K-12. The de novo pathway illustrates that the intermediate 4PHT is synthesized from erythrose 4-phosphate (E4P) by a series of steps, one of which is catalyzed by the PdxB dehydrogenase (, , ). 4PHT can be produced in pdxB mutants from GA or 4HT by alternative pathways that normally do not contribute to de novo PLP biosynthesis (, , ). PNP, which is the first B6 vitamer synthesized by the de novo biosynthetic pathway, is formed by the condensation of 4PHT and d-1-deoxyxylulose (DX) (, , , ). PNP formation from the de novo pathway does not require the activities of PL and PN kinases, which phosphorylate PL, PN, and PM taken up from the environment. The PNP/PMP oxidase PdxH functions in both the de novo and salvage pathways. As shown here, PdxY is a PL kinase in vivo, whereas PdxK is a PN kinase that can also phosphorylate PL and PM. See the text for additional details.
Paper: Identification and Function of the pdxY Gene, Which Encodes a Novel Pyridoxal Kinase Involved in the Salvage Pathway of Pyridoxal  5′-Phosphate Biosynthesis in Escherichia coli K-12. Yong Yang, et al. J Bacteriol. 1998 Apr;180(7):1814-1821. PMC107095, F1
Pathway figure: De novo and salvage pathways for PLP biosynthesis in E
